Acetylcysteine (part 8 of 23)
Homo sapiens, Comparative Toxicogenomics Database, MeSH D000111

- Acetylcysteine inhibits the reaction [acacetin results in increased phosphorylation of MAPK3 protein] (PMID 36740148)
- Acetylcysteine inhibits the reaction [Aldosterone results in increased phosphorylation of and results in increased activity of MAPK3 protein] (PMID 17596522)
- Acetylcysteine inhibits the reaction [antimony trichloride results in increased phosphorylation of MAPK3 protein] (PMID 30055241)
- Acetylcysteine inhibits the reaction [Arsenic analog results in increased phosphorylation of MAPK3 protein] (PMID 24582688)
- Acetylcysteine inhibits the reaction [Arsenic Trioxide results in increased phosphorylation of MAPK3 protein] (PMID 32305283, 32683294)
- Acetylcysteine inhibits the reaction [Benzo(a)pyrene results in increased phosphorylation of MAPK3 protein] (PMID 25724548, 33421718)
- Acetylcysteine inhibits the reaction [bisphenol A results in increased phosphorylation of MAPK3 protein] (PMID 34439521)
- Acetylcysteine inhibits the reaction [Butyric Acid results in increased phosphorylation of MAPK3 protein] (PMID 28600122)
- Acetylcysteine inhibits the reaction [Cadmium Chloride results in decreased expression of and results in increased phosphorylation of MAPK3 protein] (PMID 34580807)
- Acetylcysteine inhibits the reaction [[Cadmium Chloride results in increased abundance of Cadmium] which results in increased phosphorylation of MAPK3 protein] (PMID 34510229)
- Acetylcysteine inhibits the reaction [Cadmium Chloride results in increased phosphorylation of and results in increased activity of MAPK3 protein] (PMID 18703135)
- Acetylcysteine inhibits the reaction [Cadmium Chloride results in increased phosphorylation of MAPK3 protein] (PMID 35122928)
- Acetylcysteine inhibits the reaction [Cadmium results in increased phosphorylation of MAPK3 protein] (PMID 26514923)
- Acetylcysteine inhibits the reaction [Capsaicin results in increased activity of MAPK3 protein] (PMID 17828457)
- Acetylcysteine inhibits the reaction [ceric oxide results in increased phosphorylation of MAPK3 protein] (PMID 23416263)
- Acetylcysteine inhibits the reaction [Curcumin results in increased phosphorylation of MAPK3 protein] (PMID 18357586)
- Acetylcysteine inhibits the reaction [Daunorubicin results in decreased phosphorylation of MAPK3 protein] (PMID 34963561)
- Acetylcysteine inhibits the reaction [DDT results in increased phosphorylation of MAPK3 protein] (PMID 31724279)
- Acetylcysteine inhibits the reaction [Diethylhexyl Phthalate results in increased phosphorylation of MAPK3 protein] (PMID 28065941)
- Acetylcysteine inhibits the reaction [dihydromyricetin results in increased phosphorylation of MAPK3 protein] (PMID 27539140)
- Acetylcysteine inhibits the reaction [Dinitrochlorobenzene results in decreased phosphorylation of MAPK3 protein] (PMID 18495191)
- Acetylcysteine inhibits the reaction [dorsomorphin results in decreased phosphorylation of MAPK3 protein] (PMID 31900833)
- Acetylcysteine inhibits the reaction [ellipticine results in increased phosphorylation of MAPK3 protein] (PMID 21843585)
- Acetylcysteine inhibits the reaction [Etoposide results in increased phosphorylation of MAPK3 protein] (PMID 16014620)
- Acetylcysteine inhibits the reaction [Fenretinide results in increased phosphorylation of MAPK3 protein] (PMID 25246272)
- Acetylcysteine inhibits the reaction [Homocysteine results in increased phosphorylation of MAPK3 protein] (PMID 16251475)
- Acetylcysteine inhibits the reaction [Hydrogen Peroxide results in increased expression of MAPK3 protein modified form] (PMID 19038359)
- Acetylcysteine inhibits the reaction [Hydrogen Peroxide results in increased phosphorylation of MAPK3 protein] (PMID 14623829, 31313457)
- Acetylcysteine inhibits the reaction [[Lipopolysaccharides results in increased abundance of Reactive Oxygen Species] which results in increased phosphorylation of MAPK3 protein] (PMID 21391979)
- Acetylcysteine inhibits the reaction [Mercuric Chloride results in increased phosphorylation of MAPK3 protein] (PMID 20951154)
- Acetylcysteine inhibits the reaction [morusin results in increased phosphorylation of MAPK3 protein] (PMID 33035517)
- Acetylcysteine inhibits the reaction [Nicotine results in increased phosphorylation of MAPK3 protein] (PMID 34890707)
- Acetylcysteine inhibits the reaction [Particulate Matter results in increased phosphorylation of MAPK3 protein] (PMID 22867088, 25876056, 32745510)
- Acetylcysteine inhibits the reaction [Quinacrine results in decreased phosphorylation of MAPK3 protein] (PMID 28867437)
- Acetylcysteine inhibits the reaction [sepantronium results in decreased phosphorylation of MAPK3 protein] (PMID 31837377)
- Acetylcysteine inhibits the reaction [shikonin results in decreased phosphorylation of MAPK3 protein] (PMID 24463199)
- Acetylcysteine inhibits the reaction [tetrabromobisphenol A results in increased phosphorylation of MAPK3 protein] (PMID 30766661)
- Acetylcysteine inhibits the reaction [Tetradecanoylphorbol Acetate results in increased phosphorylation of MAPK3 protein] (PMID 15978937)
- Acetylcysteine inhibits the reaction [TGFB1 protein results in increased phosphorylation of MAPK3 protein] (PMID 39197814)
- Acetylcysteine inhibits the reaction [Thimerosal results in decreased phosphorylation of MAPK3 protein] (PMID 18495191)
- Acetylcysteine inhibits the reaction [Thiostrepton results in increased phosphorylation of MAPK3 protein] (PMID 22761781)
- Acetylcysteine inhibits the reaction [titanium dioxide results in increased phosphorylation of MAPK3 protein] (PMID 31068539)
- Acetylcysteine inhibits the reaction [TNF protein results in increased phosphorylation of MAPK3 protein] (PMID 16632126)
- Acetylcysteine inhibits the reaction [tomentosin results in decreased phosphorylation of MAPK3 protein] (PMID 30917517)
- Acetylcysteine inhibits the reaction [Vehicle Emissions results in increased phosphorylation of MAPK3 protein] (PMID 22867088)
- Acetylcysteine inhibits the reaction [withaferin A results in increased phosphorylation of MAPK3 protein] (PMID 24019090)
- Acetylcysteine results in increased activity of and results in increased phosphorylation of MAPK3 protein (PMID 21055460)
- Acetylcysteine results in increased phosphorylation of and results in increased activity of MAPK3 protein (PMID 21135414)
- Acetylcysteine inhibits the reaction [2,3,5-(triglutathion-S-yl)hydroquinone results in increased phosphorylation of and results in increased activity of MAPK8 protein] (PMID 21135414)
- Acetylcysteine inhibits the reaction [2-aminodiphenyl results in increased phosphorylation of MAPK8 protein] (PMID 23836369)
- Acetylcysteine inhibits the reaction [8-bromo-7-methoxychrysin results in increased phosphorylation of and results in increased activity of MAPK8 protein] (PMID 20632440)
- Acetylcysteine inhibits the reaction [Arsenic Trioxide results in increased phosphorylation of MAPK8 protein] (PMID 18412143)
- Acetylcysteine inhibits the reaction [Asbestos, Serpentine results in increased phosphorylation of MAPK8 protein] (PMID 24735948)
- Acetylcysteine inhibits the reaction [[Berberine co-treated with Cisplatin] results in increased phosphorylation of MAPK8 protein] (PMID 36070022)
- Acetylcysteine inhibits the reaction [bisphenol A results in increased phosphorylation of MAPK8 protein] (PMID 33039870)
- Acetylcysteine inhibits the reaction [[Bortezomib co-treated with Butyrates] results in increased phosphorylation of and results in increased activity of MAPK8 protein] (PMID 15173093)
- Acetylcysteine inhibits the reaction [[Bortezomib co-treated with Vorinostat] results in increased phosphorylation of and results in increased activity of MAPK8 protein] (PMID 15173093)
- Acetylcysteine inhibits the reaction [butein results in increased phosphorylation of MAPK8 protein] (PMID 35130734)
- Acetylcysteine inhibits the reaction [Butyric Acid results in increased phosphorylation of MAPK8 protein] (PMID 28600122)
- Acetylcysteine inhibits the reaction [[Cadmium Chloride results in increased abundance of Cadmium] which results in increased phosphorylation of MAPK8 protein] (PMID 34510229)
- Acetylcysteine inhibits the reaction [Cadmium Chloride results in increased phosphorylation of MAPK8 protein] (PMID 35122928)
- Acetylcysteine inhibits the reaction [Cadmium results in increased phosphorylation of MAPK8 protein] (PMID 26514923)
- Acetylcysteine inhibits the reaction [cholix toxin, Vibrio cholerae results in increased phosphorylation of MAPK8 protein] (PMID 28087840)
- Acetylcysteine inhibits the reaction [chromium hexavalent ion results in increased activity of MAPK8 protein] (PMID 12902192)
- Acetylcysteine inhibits the reaction [Cisplatin results in increased phosphorylation of MAPK8 protein] (PMID 30550853)
- Acetylcysteine inhibits the reaction [cobaltous chloride results in increased phosphorylation of MAPK8 protein] (PMID 24386346)
- Acetylcysteine inhibits the reaction [efavirenz metabolite results in increased phosphorylation of MAPK8 protein] (PMID 21958719)
- Acetylcysteine inhibits the reaction [efavirenz results in increased phosphorylation of MAPK8 protein] (PMID 21958719)
- Acetylcysteine inhibits the reaction [eriocitrin results in increased phosphorylation of MAPK8 protein] (PMID 34724282)
- Acetylcysteine inhibits the reaction [Hydrogen Peroxide results in increased phosphorylation of MAPK8 protein] (PMID 31313457)
- Acetylcysteine inhibits the reaction [isoliensinine results in increased phosphorylation of MAPK8 protein] (PMID 26219228)
- Acetylcysteine inhibits the reaction [[Lipopolysaccharides results in increased abundance of Reactive Oxygen Species] which results in increased phosphorylation of MAPK8 protein] (PMID 21391979)
- Acetylcysteine inhibits the reaction [longikaurin A results in increased phosphorylation of MAPK8 protein] (PMID 28801140)
- Acetylcysteine inhibits the reaction [mevastatin results in increased phosphorylation of MAPK8 protein] (PMID 39431643)
- Acetylcysteine inhibits the reaction [oxophenylarsine results in increased phosphorylation of MAPK8 protein] (PMID 38865859)
- Acetylcysteine inhibits the reaction [Silicon Dioxide results in increased phosphorylation of MAPK8 protein] (PMID 35689653)
- Acetylcysteine inhibits the reaction [sodium arsenite results in increased phosphorylation of MAPK8 protein] (PMID 34861471)
- Acetylcysteine inhibits the reaction [Sodium Selenite results in increased phosphorylation of and results in increased activity of MAPK8 protein] (PMID 18728404)
- Acetylcysteine inhibits the reaction [Sodium Selenite results in increased phosphorylation of MAPK8 protein] (PMID 34520753)
- Acetylcysteine inhibits the reaction [Spermine results in increased activity of MAPK8 protein] (PMID 20121705)
- Acetylcysteine inhibits the reaction [tetrabromobisphenol A results in increased phosphorylation of MAPK8 protein] (PMID 30766661)
- Acetylcysteine inhibits the reaction [2,3,5-(triglutathion-S-yl)hydroquinone results in increased phosphorylation of and results in increased activity of MAPK9 protein] (PMID 21135414)
- Acetylcysteine inhibits the reaction [2-aminodiphenyl results in increased phosphorylation of MAPK9 protein] (PMID 23836369)
- Acetylcysteine inhibits the reaction [Arsenic Trioxide results in increased phosphorylation of MAPK9 protein] (PMID 18412143)
- Acetylcysteine inhibits the reaction [Asbestos, Serpentine results in increased phosphorylation of MAPK9 protein] (PMID 24735948)
- Acetylcysteine inhibits the reaction [Cadmium Chloride results in increased phosphorylation of MAPK9 protein] (PMID 35122928)
- Acetylcysteine inhibits the reaction [Cadmium results in increased phosphorylation of MAPK9 protein] (PMID 26514923)
- Acetylcysteine inhibits the reaction [cobaltous chloride results in increased phosphorylation of MAPK9 protein] (PMID 24386346)
- Acetylcysteine inhibits the reaction [[Lipopolysaccharides results in increased abundance of Reactive Oxygen Species] which results in increased phosphorylation of MAPK9 protein] (PMID 21391979)
- Acetylcysteine inhibits the reaction [longikaurin A results in increased phosphorylation of MAPK9 protein] (PMID 28801140)
- Acetylcysteine inhibits the reaction [mevastatin results in increased phosphorylation of MAPK9 protein] (PMID 39431643)
- Acetylcysteine inhibits the reaction [Silicon Dioxide results in increased phosphorylation of MAPK9 protein] (PMID 35689653)
- Acetylcysteine inhibits the reaction [tetrabromobisphenol A results in increased phosphorylation of MAPK9 protein] (PMID 30766661)
- Acetylcysteine inhibits the reaction [1,2-diacetylbenzene results in increased phosphorylation of MAPT protein] (PMID 28734998)
- Acetylcysteine inhibits the reaction [Arsenic Trioxide promotes the reaction [Ethacrynic Acid results in decreased expression of MCL1 protein]] (PMID 23082001)
- Acetylcysteine inhibits the reaction [[Bortezomib co-treated with Butyrates] results in decreased expression of MCL1 protein] (PMID 15173093)
- Acetylcysteine inhibits the reaction [[Bortezomib co-treated with Vorinostat] results in decreased expression of MCL1 protein] (PMID 15173093)
- Acetylcysteine inhibits the reaction [dorsomorphin results in decreased expression of MCL1 protein] (PMID 31900833)
- Acetylcysteine inhibits the reaction [sepantronium results in decreased expression of MCL1 protein] (PMID 31837377)
- Acetylcysteine inhibits the reaction [4-biphenylamine results in decreased expression of MCM8 protein] (PMID 32433928)
- Acetylcysteine inhibits the reaction [sodium arsenite results in increased expression of METTL14 mRNA] (PMID 31004932)
- Acetylcysteine inhibits the reaction [sodium arsenite results in increased expression of METTL14 protein] (PMID 31004932)
- Acetylcysteine inhibits the reaction [sodium arsenite results in increased expression of METTL3 mRNA] (PMID 31004932)
- Acetylcysteine inhibits the reaction [[mono-(2-ethylhexyl)phthalate co-treated with Carbonyl Cyanide m-Chlorophenyl Hydrazone] results in increased degradation of MFN1 protein] (PMID 33161305)
- Acetylcysteine inhibits the reaction [Polystyrenes analog results in decreased expression of MFN1 protein] (PMID 37084995)
- Acetylcysteine inhibits the reaction [[mono-(2-ethylhexyl)phthalate co-treated with Carbonyl Cyanide m-Chlorophenyl Hydrazone] results in increased degradation of MFN2 protein] (PMID 33161305)
- Acetylcysteine inhibits the reaction [Polystyrenes analog results in decreased expression of MFN2 protein] (PMID 37084995)
- Acetylcysteine results in increased expression of and results in increased activity of MGMT protein (PMID 16950796)
- Acetylcysteine inhibits the reaction [Acetaminophen results in increased expression of MIR1247 mRNA] (PMID 25092309)
- Acetylcysteine inhibits the reaction [Vehicle Emissions results in increased expression of MIR144 mRNA] (PMID 23584289)
- Acetylcysteine inhibits the reaction [Arsenic Trioxide results in decreased expression of MIR182 mRNA] (PMID 29662624)
- Acetylcysteine inhibits the reaction [chromium hexavalent ion results in increased expression of MIR21 mRNA] (PMID 27323401)
- Acetylcysteine inhibits the reaction [Vehicle Emissions affects the expression of MIR21 mRNA] (PMID 23584289)
- Acetylcysteine inhibits the reaction [Acetaminophen results in increased expression of MIR23B mRNA] (PMID 25092309)
- [Acetylcysteine co-treated with necrostatin-1] results in decreased expression of MIR26A1 (PMID 37422542)
- Acetylcysteine inhibits the reaction [Acetaminophen results in increased expression of MIR28 mRNA] (PMID 25092309)
- Acetylcysteine inhibits the reaction [Acetaminophen results in increased expression of MIR4524A mRNA] (PMID 25092309)
- Acetylcysteine inhibits the reaction [4-biphenylamine results in increased expression of MIR630 mRNA] (PMID 32433928)
- Acetylcysteine inhibits the reaction [1,12-benzoperylene results in increased expression of MKI67 protein] (PMID 31518672)
- Acetylcysteine inhibits the reaction [Particulate Matter results in decreased expression of MKI67 protein] (PMID 32745510)
- [Acetylcysteine co-treated with Hydrogen Peroxide] results in increased expression of MLH1 mRNA (PMID 29854080)
- Acetylcysteine inhibits the reaction [sodium arsenite affects the expression of MLH1 protein] (PMID 28690196)
- Acetylcysteine inhibits the reaction [3-monochloropropane-1, 2 diol ester results in increased expression of and results in increased phosphorylation of MLKL protein] (PMID 38408632)
- Acetylcysteine inhibits the reaction [bisphenol A promotes the reaction [Selenium deficiency results in increased expression of MLKL mRNA]] (PMID 37422542)
- Acetylcysteine inhibits the reaction [bisphenol A promotes the reaction [Selenium deficiency results in increased expression of MLKL protein]] (PMID 37422542)
- Acetylcysteine inhibits the reaction [tetrachlorobenzoquinone results in increased expression of MLKL protein] (PMID 30378427)
- Acetylcysteine inhibits the reaction [[Air Pollutants results in increased abundance of Particulate Matter] which results in increased expression of MMP1 mRNA] (PMID 29731195)
- Acetylcysteine inhibits the reaction [benzo(k)fluoranthene results in increased expression of MMP1 mRNA] (PMID 21635667)
- Acetylcysteine inhibits the reaction [Particulate Matter results in increased expression of MMP1 mRNA] (PMID 17449795)
- Acetylcysteine inhibits the reaction [Vehicle Emissions results in increased expression of MMP1 mRNA] (PMID 17449795)
- Acetylcysteine inhibits the reaction [Lipopolysaccharides results in increased expression of MMP13 protein] (PMID 34791735)
- Quercetin promotes the reaction [Acetylcysteine inhibits the reaction [Lipopolysaccharides results in increased expression of MMP13 protein]] (PMID 34791735)
- Acetylcysteine inhibits the reaction [Arsenic Trioxide results in decreased expression of MMP2 mRNA] (PMID 21540248)
- Acetylcysteine inhibits the reaction [Arsenic Trioxide results in decreased secretion of MMP2 protein] (PMID 15962302)
- Acetylcysteine inhibits the reaction [benz(a)anthracene results in increased expression of MMP2 mRNA] (PMID 21635667)
- Acetylcysteine inhibits the reaction [indeno(1,2,3-cd)pyrene results in increased expression of MMP2 mRNA] (PMID 21635667)
- Acetylcysteine inhibits the reaction [tomentosin results in decreased activity of MMP2 protein] (PMID 30917517)
- Acetylcysteine inhibits the reaction [benzo(k)fluoranthene results in increased expression of MMP25 mRNA] (PMID 21635667)
- Acetylcysteine inhibits the reaction [Lipopolysaccharides results in increased expression of MMP3 protein] (PMID 34791735)
- Quercetin promotes the reaction [Acetylcysteine inhibits the reaction [Lipopolysaccharides results in increased expression of MMP3 protein]] (PMID 34791735)
- Acetylcysteine inhibits the reaction [epigallocatechin gallate results in increased expression of MMP7 protein] (PMID 17928719)
- Acetylcysteine inhibits the reaction [Tretinoin results in increased expression of MMP7 mRNA] (PMID 17928719)
- Acetylcysteine inhibits the reaction [4-aminophenylmercuriacetate results in increased activity of MMP9 protein] (PMID 17015178)
- Acetylcysteine inhibits the reaction [Acrolein results in increased expression of MMP9 protein] (PMID 19371603)
- Acetylcysteine inhibits the reaction [Arsenic Trioxide results in decreased expression of MMP9 mRNA] (PMID 19350554)
- Acetylcysteine inhibits the reaction [Arsenic Trioxide results in decreased secretion of MMP9 protein] (PMID 15962302)
- Acetylcysteine inhibits the reaction [bisphenol A results in increased expression of MMP9 mRNA] (PMID 33437163)
- Acetylcysteine inhibits the reaction [bisphenol A results in increased expression of MMP9 protein] (PMID 33437163)
- Acetylcysteine inhibits the reaction [Chlorine results in decreased secretion of MMP9 protein] (PMID 35065218)
- Acetylcysteine inhibits the reaction [Homocysteine results in increased activity of MMP9 protein] (PMID 16251475)
- Acetylcysteine inhibits the reaction [Homocysteine results in increased expression of MMP9 protein] (PMID 16251475)
- Acetylcysteine inhibits the reaction [Hydrogen Peroxide results in increased expression of MMP9 mRNA] (PMID 26514923)
- Acetylcysteine inhibits the reaction [Oxidopamine results in increased expression of MMP9 mRNA] (PMID 19962414)
- Acetylcysteine inhibits the reaction [tetrabromobisphenol A results in increased expression of MMP9 mRNA] (PMID 30766661)
- Acetylcysteine promotes the reaction [MPO protein results in increased oxidation of dibromoacetonitrile] (PMID 25614581)
- Acetylcysteine promotes the reaction [[MPO protein results in increased oxidation of dibromoacetonitrile] which results in increased chemical synthesis of Cyanides] (PMID 25614581)
- [MPO protein co-treated with XDH protein co-treated with Acetaldehyde] promotes the reaction [Serotonin binds to Acetylcysteine] (PMID 23009681)
- Acetylcysteine affects the reaction [Cadmium Chloride results in decreased expression of MSH2 protein] (PMID 28690196)
- Acetylcysteine inhibits the reaction [Acetaminophen results in increased expression of MSH2 mRNA] (PMID 33971260)
- Acetylcysteine inhibits the reaction [sodium arsenite affects the expression of MSH2 protein] (PMID 28690196)
- Acetylcysteine inhibits the reaction [Cadmium Chloride results in decreased expression of MSH6 protein] (PMID 28690196)
- Acetylcysteine inhibits the reaction [sodium arsenite results in decreased expression of MSH6 protein] (PMID 28690196)
- Acetylcysteine inhibits the reaction [elesclomol results in increased expression of MT1E mRNA] (PMID 18723479)
- Acetylcysteine inhibits the reaction [[Cadmium Chloride co-treated with sodium arsenite] results in increased expression of MT1F mRNA] (PMID 29408318)
- Acetylcysteine inhibits the reaction [Cadmium results in increased expression of MT1F mRNA] (PMID 29408318)
- Acetylcysteine inhibits the reaction [elesclomol results in increased expression of MT1F mRNA] (PMID 18723479)
- Acetylcysteine inhibits the reaction [Water Pollutants, Chemical results in increased expression of MT1F mRNA] (PMID 29408318)
- Acetylcysteine inhibits the reaction [[Cadmium Chloride co-treated with sodium arsenite] results in increased expression of MT1G mRNA] (PMID 29408318)
- Acetylcysteine inhibits the reaction [Cadmium results in increased expression of MT1G mRNA] (PMID 29408318)
- Acetylcysteine inhibits the reaction [elesclomol results in increased expression of MT1G mRNA] (PMID 18723479)
- Acetylcysteine inhibits the reaction [Water Pollutants, Chemical results in increased expression of MT1G mRNA] (PMID 29408318)
- Acetylcysteine inhibits the reaction [elesclomol results in increased expression of MT1H mRNA] (PMID 18723479)
- Acetylcysteine inhibits the reaction [elesclomol results in increased expression of MT1M mRNA] (PMID 18723479)
- Acetylcysteine inhibits the reaction [[Cadmium Chloride co-treated with sodium arsenite] results in increased expression of MT1X mRNA] (PMID 29408318)
- Acetylcysteine inhibits the reaction [Cadmium Chloride results in increased expression of MT1X mRNA] (PMID 20054154)
- Acetylcysteine inhibits the reaction [Cadmium results in increased expression of MT1X mRNA] (PMID 29408318)
- Acetylcysteine inhibits the reaction [elesclomol results in increased expression of MT1X mRNA] (PMID 18723479)
- Acetylcysteine inhibits the reaction [Water Pollutants, Chemical results in increased expression of MT1X mRNA] (PMID 29408318)
- Acetylcysteine inhibits the reaction [Cadmium Chloride results in increased expression of MT2A mRNA] (PMID 9545559)
- Acetylcysteine inhibits the reaction [gallium nitrate results in increased expression of MT2A mRNA] (PMID 18586083)
- Acetylcysteine inhibits the reaction [Nickel results in increased expression of MT2A mRNA] (PMID 19097988)
- Acetylcysteine inhibits the reaction [2',4'-dihydroxy-6'-methoxy-3',5'-dimethylchalcone results in decreased phosphorylation of MTOR protein] (PMID 38521250)
- Acetylcysteine inhibits the reaction [Antimycin A results in increased expression of MTOR mRNA] (PMID 35430258)
- Acetylcysteine inhibits the reaction [Artesunate results in decreased phosphorylation of MTOR protein] (PMID 33002460)
- Acetylcysteine inhibits the reaction [Biological Products results in decreased expression of MTOR protein modified form] (PMID 28219700)
- Acetylcysteine inhibits the reaction [butein results in decreased phosphorylation of MTOR protein] (PMID 35130734)
- Acetylcysteine inhibits the reaction [Butyric Acid results in decreased phosphorylation of MTOR protein] (PMID 28600122)
- Acetylcysteine inhibits the reaction [Cannabidiol results in decreased phosphorylation of MTOR protein] (PMID 36810933)
- Acetylcysteine inhibits the reaction [cucurbitacin E results in decreased phosphorylation of MTOR protein] (PMID 27106530)
- Acetylcysteine inhibits the reaction [Deuterium Oxide results in decreased phosphorylation of MTOR protein] (PMID 37751786)
- Acetylcysteine inhibits the reaction [Estradiol results in increased phosphorylation of MTOR protein] (PMID 23000059)
- Acetylcysteine inhibits the reaction [ginsenoside Rk1 results in decreased phosphorylation of MTOR protein] (PMID 30797898)
- Acetylcysteine inhibits the reaction [hydroquinone results in decreased phosphorylation of MTOR protein] (PMID 37148176)
- Acetylcysteine inhibits the reaction [N-(1,3-dimethylbutyl)-N'-phenyl-1,4-phenylenediamine results in decreased phosphorylation of MTOR protein] (PMID 39983890)
- Acetylcysteine inhibits the reaction [Patulin results in decreased phosphorylation of MTOR protein] (PMID 29604266)
- Acetylcysteine inhibits the reaction [tris(1,3-dichloro-2-propyl)phosphate results in decreased phosphorylation of MTOR protein] (PMID 28025121)
- Acetylcysteine inhibits the reaction [2,2',4,4'-tetrabromodiphenyl ether results in increased expression of MUC5AC mRNA] (PMID 31622892)
- Acetylcysteine inhibits the reaction [2,2',4,4'-tetrabromodiphenyl ether results in increased expression of MUC5AC protein] (PMID 31622892)
- Acetylcysteine inhibits the reaction [Benzo(a)pyrene results in increased expression of MUC5AC mRNA] (PMID 20709182, 33421718)
- Acetylcysteine inhibits the reaction [Benzo(a)pyrene results in increased expression of MUC5AC protein] (PMID 33421718)
- Acetylcysteine inhibits the reaction [Hydrogen Peroxide results in increased expression of MUC5AC protein] (PMID 10640773)
- Acetylcysteine inhibits the reaction [Paraquat results in increased expression of MUC5AC mRNA] (PMID 25177032)
- Acetylcysteine inhibits the reaction [decabromobiphenyl ether results in increased expression of MUC5B mRNA] (PMID 31622892)
- Acetylcysteine inhibits the reaction [decabromobiphenyl ether results in increased expression of MUC5B protein] (PMID 31622892)
- Acetylcysteine inhibits the reaction [Dieldrin inhibits the reaction [Poly I-C results in increased expression of MX1 mRNA]] (PMID 34051100)
- Acetylcysteine inhibits the reaction [5-nitroso-8-quinolinol results in decreased expression of MYC protein] (PMID 16497787)
- Acetylcysteine inhibits the reaction [[Arsenic Trioxide co-treated with Cisplatin] results in decreased expression of MYC protein] (PMID 29944906)
- Acetylcysteine inhibits the reaction [Hydrocarbons, Chlorinated analog results in increased expression of MYC protein] (PMID 24355586)
- Acetylcysteine inhibits the reaction [Zinc deficiency results in decreased expression of MYC protein] (PMID 21600978)
- Acetylcysteine inhibits the reaction [Acrolein promotes the reaction [Lipopolysaccharides results in increased expression of MYD88 protein]] (PMID 36055550)
- Acetylcysteine inhibits the reaction [Acrolein results in increased expression of MYD88 protein] (PMID 36055550)
- Acetylcysteine inhibits the reaction [Lipopolysaccharides promotes the reaction [Acrolein results in increased expression of MYD88 protein]] (PMID 36055550)
- Acetylcysteine inhibits the reaction [ovatodiolide results in decreased expression of NANOG protein] (PMID 39276908)
- Acetylcysteine inhibits the reaction [Particulate Matter results in decreased expression of NANOG protein] (PMID 32745510)
- Acetylcysteine inhibits the reaction [Aldrin results in increased expression of NCF1 mRNA] (PMID 28273962)
- Acetylcysteine inhibits the reaction [alpha-hexachlorocyclohexane results in increased expression of NCF1 mRNA] (PMID 28273962)
- Acetylcysteine inhibits the reaction [Dichlorodiphenyl Dichloroethylene results in increased expression of NCF1 mRNA] (PMID 28273962)
- Acetylcysteine inhibits the reaction [Endosulfan results in increased expression of NCF1 mRNA] (PMID 28273962)
- Acetylcysteine inhibits the reaction [di-n-propyldithiocarbamate results in increased expression of NCOA4 protein] (PMID 32687844)
- Acetylcysteine inhibits the reaction [Galactosamine results in decreased expression of NDUFB6 mRNA] (PMID 19523936)
- Acetylcysteine inhibits the reaction [Arsenic affects the localization of NFATC3 protein] (PMID 31822296)
- Acetylcysteine inhibits the reaction [Aclarubicin results in increased expression of NFE2 mRNA] (PMID 10656287)
- Acetylcysteine inhibits the reaction [Butyric Acid results in increased expression of NFE2 mRNA] (PMID 10656287)
